MNXR133172: peroxidase

Reaction: H2O2 + 3,5-dimethoxyphenol = Acceptor + 2 H2O
Not balanced or not checked.
Compounds:
- H2O2 (MNXM732620; chebi:16240), H2O2, charge 0, SMILES [H]OO[H]
- 3,5-dimethoxyphenol (MNXM9965; chebi:88715), C8H10O3, charge 0, SMILES COC1=CC(O)=CC(OC)=C1
- Acceptor (MNXM8975; keggC:C00028)
- H2O (WATER; mnx:WATER), H2O, charge 0, SMILES [H]O[H]
EC numbers: 1.11.1.7 (peroxidase)

The same reaction in each source database:
- SABIO-RK 7079: H2O2 + 3,5-Dimethoxyphenol = 2 H2O + Oxidized donor
